SynGO synapse annotation of Vps35
Organism: Mus musculus
Type: Gene Ontology causal activity model
Rationale: From Results section: "Golgi staining analysis showed that the spine densities of both apical and basal dendrites of CA1 pyramidal neurons were reduced in VPS35+/m hippocampus, compared with that of WT controls (Figs. 1a, b). Further examining mature and immature spines (revealed by spine morphology as illustrated in Fig. 1c) demonstrated an obvious reduction of mature spines in VPS35-deficient CA1 hippocampal neurons (Fig. 1a, b). No difference was observed in spine density or morphology in cortical layer 2 pyramidal neurons between VPS35+/+ and +/m brain (Fig. 1d, e). In contrast, the spine density reduction was detected in cortical layer 5 pyramidal neurons of VPS35+/m brain (Fig. 1f, g)." "VPS35+/m hippocampal neurons displayed reduced spine numbers per 10 μm, compared with that of WT control neurons (Fig. 2a, b). In particular, the mature spines such as mushroom spines were largely decreased (Fig. 2c). However, the number of filopodia-like spines, which are usually considered as immature spines, was increased in VPS35-deficient neurons (Fig. 2c). A similar spine deficit was also detected in VPS35+/m hippocampal neurons at DIV 18 by phalloidin staining, which labels F-actin (Figs. 2d, e). Moreover, VPS35+/m cortical neurons showed the similar spine defect (Additional file 1: Figure S1B)." "We thus further analyzed the number of synapses in the hippocampus by transmission electron microscopy (EM). The excitatory synapse was indeed decreased in VPS35+/m hippocampus, compared with that of WT controls (Fig. 3d, e)." "...the spine deficit (e.g., reduced mature spines) due to VPS35-deficiency was restored by expression of GFP-GluA2, but not GFP-GluA1 (Fig. 6a-c)." 7/6/2018 Pim - I have made a second annotation to term 'regulation of synapse maturation'. Experimental description: From M&M section: "VPS35 mutant mice were generated by injection of mutant embryonic stem (ES) cells obtained from Bay Genomics as described previously"

Annotated activities:
1. activity of Vps35 [cell-based assay, confocal microscopy, electron microscopy, immunodetection assay, knockout, over expression analysis: PMID 26521016]
   part of: regulation of synapse maturation (occurs in glutamatergic synapse (part of hippocampal formation)) [PMID 26521016]
2. activity of Vps35 [cell-based assay, confocal microscopy, electron microscopy, immunodetection assay, knockout, over expression analysis: PMID 26521016]
   part of: regulation of synapse maturation (occurs in cerebral cortex) [PMID 26521016]

Gene products: Vps35